Ubiquinone biosynthesis in Candida albicans (strain WO-1) (Yeast)

Class: Cofactor biosynthesis

Member: Ubiquinone biosynthesis protein COQ4, mitochondrial, gene COQ4, UniProt C4YEV9, EC 4.1.1.130
  a 4-hydroxy-3-methoxy-5-(all-trans-polyprenyl)benzoate + H(+) = a 2-methoxy-6-(all-trans-polyprenyl)phenol + CO2 [RHEA:81179]
  Cofactors: Zn(2+)
  Location: Mitochondrion inner membrane; Peripheral membrane protein; Matrix side
  Evidence for the pathway: by sequence model
